Regulator: POU1F1 (POU class 1 homeobox 1)
Species: Homo sapiens
Database: CollecTRI2
Regulator class: DNA-binding transcription factor
Content: signed links from curated resources and from text mining of abstracts (ExTRI2); counts in brackets are statements of an increase or a decrease

Activated targets (52):
- AKT1 (AKT serine/threonine kinase 1): ExTRI2; PMID 32013718
- ALPL (alkaline phosphatase, biomineralization associated): ExTRI2 (2 up, 0 down); PMID 34118444
- ANKH (ANKH inorganic pyrophosphate transport regulator): ExTRI2; PMID 20432454
- CASP3 (caspase 3): ExTRI2, GEREDB; PMID 16556738
- CAT (catalase): ExTRI2; PMID 8386115
- CCND1 (cyclin D1): ExTRI2, TFactS, NTNU Curated (4 up, 0 down); PMID 19808898, 20709201
- CD274 (CD274 molecule): ExTRI2 (3 up, 0 down); PMID 36077631, 33694064, 37418134
- CDKN1A (cyclin dependent kinase inhibitor 1A): ExTRI2; PMID 37441495
- CDKN2A (cyclin dependent kinase inhibitor 2A): ExTRI2, NTNU Curated (6 up, 0 down); PMID 22020338, 25137025
- CGA (glycoprotein hormones, alpha polypeptide): ExTRI2, TRRUST, GEREDB; PMID 11081207, 15817838, 9401535
- CNTF (ciliary neurotrophic factor): ExTRI2, NTNU Curated; PMID 16684879
- CSH1 (chorionic somatomammotropin hormone 1): ExTRI2, TFactS (7 up, 1 down); PMID 1922020, 7608249, 8473291, 8735601, 2740217, 16239259, 2033067
- CSH2 (chorionic somatomammotropin hormone 2): ExTRI2; PMID 1324411
- CXCL12 (C-X-C motif chemokine ligand 12): ExTRI2; PMID 29321662
- CXCR4 (C-X-C motif chemokine receptor 4): ExTRI2; PMID 29321662
- EGR1 (early growth response 1): ExTRI2; PMID 20717920
- ENO1 (enolase 1): ExTRI2 (2 up, 0 down); PMID 37334727
- ETS1 (ETS proto-oncogene 1, transcription factor): ExTRI2, TFactS; PMID 10652292
- FOS (Fos proto-oncogene, AP-1 transcription factor subunit): ExTRI2, NTNU Curated (6 up, 0 down); PMID 10319324
- FST (follistatin): ExTRI2; PMID 8784103
- GGH (gamma-glutamyl hydrolase): ExTRI2 (64 up, 1 down); PMID 7852536, 8691106, 10432229, 9973256, 20395397, 8077321, 32657474, 7649093 and 62 more
- GH1 (growth hormone 1): ExTRI2, TRRUST, TFactS, SIGNOR, NTNU Curated, DoRothEA_A (112 up, 8 down); PMID 16061841, 7529501, 11081207, 11874696, 15998782, 17456792, 7608249, 7877625 and 104 more
- GH2 (growth hormone 2): ExTRI2, TRRUST, DoRothEA_A (4 up, 1 down); PMID 7608249, 1922020, 8735586, 9367422
- GHR (growth hormone receptor): ExTRI2, TRRUST, DoRothEA_A (4 up, 0 down); PMID 7529501, 34943926
- GHRHR (growth hormone releasing hormone receptor): ExTRI2, GEREDB (13 up, 0 down); PMID 20381582, 10429879, 16326834, 10207037, 10465288, 11875102, 17536003, 32657474 and 4 more
- HGH1 (HGH1 cochaperone): ExTRI2; PMID 8294429, 26612202, 2033067
- HLCS (holocarboxylase synthetase): ExTRI2; PMID 1324411
- ICAM1 (intercellular adhesion molecule 1): ExTRI2; PMID 24752192
- IGF1 (insulin like growth factor 1): ExTRI2; PMID 34943926
- IGF1R (insulin like growth factor 1 receptor): ExTRI2; PMID 37441495
- KCNJ10 (potassium inwardly rectifying channel subfamily J member 10): ExTRI2; PMID 19176829
- LEP (leptin): ExTRI2, GEREDB; PMID 11369443
- MMP1 (matrix metallopeptidase 1): ExTRI2; PMID 25527274
- NEUROD1 (neuronal differentiation 1): ExTRI2; PMID 14759067
- NEUROG2 (neurogenin 2): ExTRI2; PMID 17761887
- OGN (osteoglycin): ExTRI2; PMID 16189248
- PRL (prolactin): ExTRI2, TRRUST, TFactS, GOA, NTNU Curated, DoRothEA_A (190 up, 29 down); PMID 16879162, 7529501, 11081207, 11874696, 17240357, 17933456, 19808898, 7877625 and 190 more
- PRLR (prolactin receptor): ExTRI2 (5 up, 2 down); PMID 7476971, 1779976, 33388754, 11266513, 8232316, 12130547, 9426156, 8386115
- PTH (parathyroid hormone): ExTRI2; PMID 20819513
- REN (renin): ExTRI2, TRRUST, NTNU Curated (19 up, 0 down); PMID 8914017, 7699993, 7923608, 8420924, 8645191, 9247737, 7961740, 8156625
- RUNX2 (RUNX family transcription factor 2): ExTRI2; PMID 16527991
- SNAI1 (snail family transcriptional repressor 1): ExTRI2; PMID 21060149
- SSTR1 (somatostatin receptor 1): ExTRI2, GEREDB (2 up, 0 down); PMID 9558732, 10674398, 9928036, 8060391
- SYT1 (synaptotagmin 1): ExTRI2, GEREDB, NTNU Curated (3 up, 0 down); PMID 19608642
- TFPI (tissue factor pathway inhibitor): ExTRI2; PMID 32445923
- TKT (transketolase): ExTRI2; PMID 10432229
- TNF (tumor necrosis factor): ExTRI2, TFactS; PMID 34688540
- TP53 (tumor protein p53): ExTRI2 (4 up, 1 down); PMID 25137025, 17380130, 22020338, 27226307
- TRIB2 (tribbles pseudokinase 2): ExTRI2 (4 up, 0 down); PMID 8798664
- TSHB (thyroid stimulating hormone subunit beta): ExTRI2, TRRUST, SIGNOR, NTNU Curated, Pavlidis2021 (45 up, 2 down); PMID 7529501, 12655183, 16901973, 9167960, 9207961, 10931853, 8879985, 16396960 and 50 more
- VDR (vitamin D receptor): ExTRI2, TRRUST (4 up, 0 down); PMID 17456792
- WNT4 (Wnt family member 4): ExTRI2; PMID 19437143

Repressed targets (17):
- BGLAP (bone gamma-carboxyglutamate protein): ExTRI2; PMID 22393163
- BRCA1 (BRCA1 DNA repair associated): ExTRI2 (0 up, 3 down); PMID 25992773, 30579971
- CASP9 (caspase 9): ExTRI2; PMID 22393163
- COL10A1 (collagen type X alpha 1 chain): ExTRI2; PMID 22393163
- CS (citrate synthase): ExTRI2; PMID 17047377
- FGF23 (fibroblast growth factor 23): ExTRI2; PMID 22393163
- GPLD1 (glycosylphosphatidylinositol specific phospholipase D1): ExTRI2; PMID 35704312, 12536633
- HSPA4 (heat shock protein family A (Hsp70) member 4): ExTRI2; PMID 15211565
- IBSP (integrin binding sialoprotein): ExTRI2 (1 up, 2 down); PMID 10980416, 16466682
- IRS1 (insulin receptor substrate 1): ExTRI2; PMID 20197085
- MLXIPL (MLX interacting protein like): ExTRI2; PMID 19359385
- MMP13 (matrix metallopeptidase 13): ExTRI2 (1 up, 1 down); PMID 25527274, 22393163
- NOS3 (nitric oxide synthase 3): ExTRI2; PMID 33835704
- POU1F1 (POU class 1 homeobox 1): TRRUST, TFactS (1 up, 1 down); PMID 22199144
- SLC20A2 (solute carrier family 20 member 2): ExTRI2 (0 up, 2 down); PMID 23968976
- SPP1 (secreted phosphoprotein 1): ExTRI2, TFactS (2 up, 2 down); PMID 18655772, 25684711, 22393163, 16527991
- TAGLN (transgelin): ExTRI2; PMID 25684711

Targets with no sign in the literature, given a positive sign by the database's default rules (90):
- ABL1 (ABL proto-oncogene 1, non-receptor tyrosine kinase): TFactS
- ADCYAP1 (adenylate cyclase activating polypeptide 1): ExTRI2; PMID 9573339, 1730060
- AKR1B10 (aldo-keto reductase family 1 member B10): ExTRI2; PMID 19427323
- AKR1C1 (aldo-keto reductase family 1 member C1): TFactS
- AKR1C2 (aldo-keto reductase family 1 member C2): TFactS
- AKR1C3 (aldo-keto reductase family 1 member C3): TFactS
- ALDOC (aldolase, fructose-bisphosphate C): TFactS
- BCL2 (BCL2 apoptosis regulator): ExTRI2; PMID 15492043
- BDKRB1 (bradykinin receptor B1): TRRUST; PMID 10842322
- C1QTNF3 (C1q and TNF related 3): ExTRI2, NTNU Curated; PMID 15157741
- C4A (complement C4A (Chido/Rodgers blood group)): TFactS
- CARTPT (CART prepropeptide): ExTRI2; PMID 27685990
- CCR2 (C-C motif chemokine receptor 2): TFactS
- CCR5 (C-C motif chemokine receptor 5): TFactS
- CD79A (CD79a molecule): TFactS
- CD79B (CD79b molecule): ExTRI2, TFactS; PMID 16920149
- CDX2 (caudal type homeobox 2): TFactS
- CHGA (chromogranin A): ExTRI2; PMID 7209700
- CSN1S1 (casein alpha s1): ExTRI2; PMID 24142689
- CXCR5 (C-X-C motif chemokine receptor 5): TFactS
- CYP27B1 (cytochrome P450 family 27 subfamily B member 1): TFactS
- EIF4G2 (eukaryotic translation initiation factor 4 gamma 2): TFactS
- FGFR4 (fibroblast growth factor receptor 4): ExTRI2, NTNU Curated; PMID 12169442
- FGL2 (fibrinogen like 2): TFactS
- GADD45A (growth arrest and DNA damage inducible alpha): TFactS
- GATA2 (GATA binding protein 2): ExTRI2; PMID 30460459
- GCM1 (GCM transcription factor 1): TFactS
- GHRH (growth hormone releasing hormone): ExTRI2; PMID 9207961
- GIPR (gastric inhibitory polypeptide receptor): TFactS
- GNRH1 (gonadotropin releasing hormone 1): TFactS
- GNRHR (gonadotropin releasing hormone receptor): ExTRI2, TFactS; PMID 30460459
- GTF2B (general transcription factor IIB): TFactS
- H2AC18 (H2A clustered histone 18): TFactS
- HCFC1 (host cell factor C1): TFactS
- IL2 (interleukin 2): TFactS
- IL3 (interleukin 3): TFactS
- IL4 (interleukin 4): TFactS
- IL5 (interleukin 5): TFactS
- INSM1 (INSM transcriptional repressor 1): TRRUST; PMID 8188699
- ITGAX (integrin subunit alpha X): TFactS
- LCT (lactase): TFactS
- LDHA (lactate dehydrogenase A): ExTRI2; PMID 33714987
- LHX3 (LIM homeobox 3): ExTRI2; PMID 9514159
- LPL (lipoprotein lipase): TFactS
- MIF (macrophage migration inhibitory factor): ExTRI2; PMID 29186613
- MS4A2 (membrane spanning 4-domains A2): TFactS
- MTCH1 (mitochondrial carrier 1): TFactS
- MYC (MYC proto-oncogene, bHLH transcription factor): TFactS
- MYF5 (myogenic factor 5): TFactS
- NAT1 (N-acetyltransferase 1): TFactS
- NEUROD4 (neuronal differentiation 4): ExTRI2; PMID 17015435
- NKX2-1 (NK2 homeobox 1): TFactS
- NOL3 (nucleolar protein 3): TFactS
- NPFF (neuropeptide FF-amide peptide precursor): ExTRI2, GEREDB; PMID 16515822
- P2RY2 (purinergic receptor P2Y2): ExTRI2; PMID 34118444
- PAX6 (paired box 6): ExTRI2; PMID 26372689
- PCP2 (Purkinje cell protein 2): TFactS; PMID 20100814
- PCSK6 (proprotein convertase subtilisin/kexin type 6): ExTRI2; PMID 9378725
- PDLIM5 (PDZ and LIM domain 5): ExTRI2; PMID 9514159
- PITX1 (paired like homeodomain 1): ExTRI2; PMID 8755540
- PLAU (plasminogen activator, urokinase): TFactS
- POMC (proopiomelanocortin): ExTRI2; PMID 2046665
- POU2AF1 (POU class 2 homeobox associating factor 1): TFactS
- PRRX1 (paired related homeobox 1): TFactS
- PTGDS (prostaglandin D2 synthase): TFactS
- REL (REL proto-oncogene, NF-kB subunit): TFactS
- RRM2B (ribonucleotide reductase regulatory TP53 inducible subunit M2B): TFactS
- SCG5 (secretogranin V): ExTRI2; PMID 8617287
- SCNN1B (sodium channel epithelial 1 subunit beta): TFactS
- SFTPA1 (surfactant protein A1): TFactS
- SLC34A1 (solute carrier family 34 member 1): ExTRI2; PMID 19485893
- SLC38A6 (solute carrier family 38 member 6): TFactS
- SLC6A2 (solute carrier family 6 member 2): TFactS
- SLC9A3 (solute carrier family 9 member A3): TFactS
- SNRPA (small nuclear ribonucleoprotein polypeptide A): TFactS
- SNRPB (small nuclear ribonucleoprotein polypeptides B and B1): TFactS
- SPI1 (Spi-1 proto-oncogene): TFactS
- SPRR2A (small proline rich protein 2A): TFactS
- ST6GAL1 (ST6 beta-galactoside alpha-2,6-sialyltransferase 1): TFactS
- TFAP2A (transcription factor AP-2 alpha): TFactS
- TFPI2 (tissue factor pathway inhibitor 2): TFactS
- THRB (thyroid hormone receptor beta): TFactS, GEREDB, NTNU Curated; PMID 8798664
- TLR4 (toll like receptor 4): TFactS
- TMEM37 (transmembrane protein 37): ExTRI2; PMID 9554467
- TPH1 (tryptophan hydroxylase 1): ExTRI2; PMID 10709972
- TRHR (thyrotropin releasing hormone receptor): ExTRI2; PMID 10208868
- TXNRD1 (thioredoxin reductase 1): TFactS
- VCAM1 (vascular cell adhesion molecule 1): TFactS
- VIP (vasoactive intestinal peptide): TFactS
- VWF (von Willebrand factor): TFactS
